Reaction: a deoxyribonucleic acid + NAD(+) = beta-nicotinamide D-ribonucleotide + AMP
Not balanced or not checked.
Compounds:
- a deoxyribonucleic acid (MNXM162317; metacycM:DNA-N), C10H14O14P3*4, charge -3, SMILES [*]OP(=O)([O-])OC[C@H]1O[C@@H]([*])C[C@@H]1OP(=O)([O-])OC[C@H]1O[C@@H]([*])C[C@@H]1OP(=O)([O-])O[*]
- NAD(+) (MNXM8; chebi:57540), C21H26N7O14P2, charge -1, SMILES NC(=O)C1=CC=C[N+]([C@@H]2O[C@H](COP(=O)([O-])OP(=O)([O-])OC[C@H]3O[C@@H](N4C=NC5=C4N=CN=C5N)[C@H](O)[C@@H]3O)[C@@H](O)[C@H]2O)=C1
- beta-nicotinamide D-ribonucleotide (MNXM355; chebi:14649), C11H14N2O8P, charge -1, SMILES NC(=O)C1=C[N+]([C@@H]2O[C@H](COP(=O)([O-])[O-])[C@@H](O)[C@H]2O)=CC=C1
- AMP (MNXM728294; chebi:456215), C10H12N5O7P, charge -2, SMILES NC1=NC=NC2=C1N=CN2[C@@H]1O[C@H](COP(=O)([O-])[O-])[C@@H](O)[C@H]1O

The same reaction in each source database:
- ModelSEED: NAD + DNA-N = AMP + Nicotinamide ribonucleotide

Names: deoxyribonucleic joinase; DNA joinase; DNA ligase; DNA ligase (NAD); DNA ligase (NAD+); DNA repair enzyme; DNA-LIGASE-NAD+-RXN.c; DNA-joining enzyme; deoxyribonucleate ligase; deoxyribonucleic acid joinase; deoxyribonucleic acid ligase; deoxyribonucleic ligase; deoxyribonucleic repair enzyme; deoxyribonucleic-joining enzyme; poly(deoxyribonucleotide):poly(deoxyribonucleotide) ligase (AMP-forming, NMN-forming); polydeoxyribonucleotide synthase (NAD); polydeoxyribonucleotide synthase (NAD+); polynucleotide ligase; polynucleotide ligase (NAD); polynucleotide ligase (nicotinamide adenine dinucleotide); polynucleotide synthetase; polynucleotide synthetase (nicotinamide adenine dinucleotide); DNA ligase (NAD(+))
EC numbers: 6.5.1.2 (DNA ligase (NAD(+)))
Source identifiers: ModelSEED rxn19635
MetaNetX MNXR175415
